enabled by adamts18 Drer
GO-CAM causal activity model. Organism: Danio rerio.

Activities:
1. activity of adamts18 [mutant phenotype: PMID 31711643]
   is causally upstream of or within angiogenesis [mutant phenotype: PMID 31711643]

Gene products: adamts18